EC 1.1.1.47: glucose 1-dehydrogenase [NAD(P)+] (BRENDA) (part 5 of 8)
Reaction: D-glucose + NAD(P)+ = D-glucono-1,5-lactone + NAD(P)H + H+

kcat/KM:
- 0.00002 mM-1 s-1 for 1-(3-phenylpropyl)-1,4-dihydropyridine-3-carboxamide (pH and temperature not specified in the publication, mutant enzyme V306G); Saccharolobus solfataricus [Nowak 2017]
- 0.00004 mM-1 s-1 for 1-phenethyl-1,4-dihydropyridine-3-carboxamide (pH and temperature not specified in the publication, mutant enzyme V306G); Saccharolobus solfataricus [Nowak 2017]
- 0.00006 mM-1 s-1 for 1-(3-phenylpropyl)-1,4-dihydropyridine-3-carboxamide (pH and temperature not specified in the publication, mutant enzyme I192T); Saccharolobus solfataricus [Nowak 2017]
- 0.00006 mM-1 s-1 for 1-benzyl-3-carbamoylpyridin-1-ium chloride (pH and temperature not specified in the publication, mutant enzyme I192T); Saccharolobus solfataricus [Nowak 2017]
- 0.00009 mM-1 s-1 for 1-(3-phenylpropyl)-1,4-dihydropyridine-3-carboxamide (pH and temperature not specified in the publication, wild-type enzyme); Saccharolobus solfataricus [Nowak 2017]
- 0.00009 mM-1 s-1 for 1-benzyl-3-carbamoylpyridin-1-ium chloride (pH and temperature not specified in the publication, mutant enzyme V306G); Saccharolobus solfataricus [Nowak 2017]
- 0.00011 mM-1 s-1 for 1-(3-phenylpropyl)-1,4-dihydropyridine-3-carboxamide (pH and temperature not specified in the publication, mutant enzyme I192V); Saccharolobus solfataricus [Nowak 2017]
- 0.00011 mM-1 s-1 for 1-benzyl-3-carbamoylpyridin-1-ium chloride (pH and temperature not specified in the publication, mutant enzyme V306I); Saccharolobus solfataricus [Nowak 2017]
- 0.00016 mM-1 s-1 for 1-benzyl-3-carbamoylpyridin-1-ium chloride (pH and temperature not specified in the publication, wild-type enzyme); Saccharolobus solfataricus [Nowak 2017]
- 0.00018 mM-1 s-1 for 1-(3-phenylpropyl)-1,4-dihydropyridine-3-carboxamide (pH and temperature not specified in the publication, mutant enzyme V306I); Saccharolobus solfataricus [Nowak 2017]
- 0.00019 mM-1 s-1 for 1-benzyl-3-carbamoylpyridin-1-ium chloride (pH and temperature not specified in the publication, mutant enzyme I192V); Saccharolobus solfataricus [Nowak 2017]
- 0.00019 mM-1 s-1 for NAD+ (pH and temperature not specified in the publication, mutant enzyme I192T/V306G); Saccharolobus solfataricus [Nowak 2017]
- 0.0002 mM-1 s-1 for 1-phenethyl-1,4-dihydropyridine-3-carboxamide (pH and temperature not specified in the publication, mutant enzyme I192T); Saccharolobus solfataricus [Nowak 2017]
- 0.00024 mM-1 s-1 for 1-phenethyl-1,4-dihydropyridine-3-carboxamide (pH and temperature not specified in the publication, wild-type enzyme); Saccharolobus solfataricus [Nowak 2017]
- 0.00029 mM-1 s-1 for 1-phenethyl-1,4-dihydropyridine-3-carboxamide (pH and temperature not specified in the publication, mutant enzyme I192V); Saccharolobus solfataricus [Nowak 2017]
- 0.00058 mM-1 s-1 for 1-phenethyl-1,4-dihydropyridine-3-carboxamide (pH and temperature not specified in the publication, mutant enzyme I192T/V306G); Saccharolobus solfataricus [Nowak 2017]
- 0.00061 mM-1 s-1 for NAD+ (pH and temperature not specified in the publication, mutant enzyme V306G); Saccharolobus solfataricus [Nowak 2017]
- 0.00063 mM-1 s-1 for 1-phenethyl-1,4-dihydropyridine-3-carboxamide (pH and temperature not specified in the publication, mutant enzyme V306I); Saccharolobus solfataricus [Nowak 2017]
- 0.00073 mM-1 s-1 for 1-(3-phenylpropyl)-1,4-dihydropyridine-3-carboxamide (pH and temperature not specified in the publication, mutant enzyme I192T/V306G); Saccharolobus solfataricus [Nowak 2017]
- 0.000974 mM-1 s-1 for NAD+ (pH and temperature not specified in the publication, mutant enzyme V306I); Saccharolobus solfataricus [Nowak 2017]
- 0.00104 mM-1 s-1 for 1-benzyl-3-carbamoylpyridin-1-ium chloride (pH and temperature not specified in the publication, mutant enzyme I192T/V306G); Saccharolobus solfataricus [Nowak 2017]
- 0.00164 mM-1 s-1 for 1-benzyl-3-carbamoylpyridin-1-ium chloride (pH and temperature not specified in the publication, mutant enzyme I192T/V306I); Saccharolobus solfataricus [Nowak 2017]
- 0.0017 mM-1 s-1 for 1-(3-phenylpropyl)-1,4-dihydropyridine-3-carboxamide (pH and temperature not specified in the publication, mutant enzyme I192T/V306I); Saccharolobus solfataricus [Nowak 2017]
- 0.00517 mM-1 s-1 for 1-phenethyl-1,4-dihydropyridine-3-carboxamide (pH and temperature not specified in the publication, mutant enzyme I192T/V306I); Saccharolobus solfataricus [Nowak 2017]
- 0.00565 mM-1 s-1 for NAD+ (pH and temperature not specified in the publication, mutant enzyme I192T/V306I); Saccharolobus solfataricus [Nowak 2017]
- 0.00613 mM-1 s-1 for NAD+ (pH and temperature not specified in the publication, mutant enzyme I192V); Saccharolobus solfataricus [Nowak 2017]
- 0.00778 mM-1 s-1 for NAD+ (pH and temperature not specified in the publication, mutant enzyme I192T); Saccharolobus solfataricus [Nowak 2017]
- 0.01594 mM-1 s-1 for NAD+ (pH and temperature not specified in the publication, wild-type enzyme); Saccharolobus solfataricus [Nowak 2017]
- 115.2 mM-1 s-1 for beta-D-glucose (pH 6.5, 70°C, cosubstrate: NADP+); Saccharolobus solfataricus [Haferkamp 2011a]
- 115.2 mM-1 s-1 for D-glucose (cosubstrate NADP+, 70°C, pH not specified in the publication); Saccharolobus solfataricus [Haferkamp 2011b]
- 1166.29 mM-1 s-1 for NAD+ (pH 8.0, 25°C); Bacillus sp. (in: Bacteria) [Ding 2017]
- 14.86 mM-1 s-1 for beta-D-glucose (pH 6.5, 70°C, cosubstrate: NAD+); Saccharolobus solfataricus [Haferkamp 2011a]
- 14.86 mM-1 s-1 for D-glucose (cosubstrate NAD+, 70°C, pH not specified in the publication); Saccharolobus solfataricus [Haferkamp 2011b]
- 178.3 mM-1 s-1 for NADP+ (cosubstrate D-glucose, 65°C, pH not specified in the publication); Saccharolobus solfataricus [Haferkamp 2011b]
- 182.98 mM-1 s-1 for NADP+ (pH 8.0, 25°C); Bacillus sp. (in: Bacteria) [Ding 2017]
- 203.7 mM-1 s-1 for NADP+ (cosubstrate D-glucose, 70°C, pH not specified in the publication); Saccharolobus solfataricus [Haferkamp 2011b]
- 294.5 mM-1 s-1 for NADP+ (cosubstrate D-glucose, 80°C, pH not specified in the publication); Saccharolobus solfataricus [Haferkamp 2011b]
- 31.6 mM-1 s-1 for NAD+ (cosubstrate D-glucose, 70°C, pH not specified in the publication); Saccharolobus solfataricus [Haferkamp 2011b]
- 31.95 mM-1 s-1 for NAD+ (cosubstrate D-glucose, 80°C, pH not specified in the publication); Saccharolobus solfataricus [Haferkamp 2011b]
- 4.7 mM-1 s-1 for D-glucose (pH 7.0, 30°C, mutant enzyme Q252L/E170K/S100P/K166R/K137R); Priestia megaterium [Qian 2020]
- 4.9 mM-1 s-1 for D-glucose (pH 7.0, 30°C, mutant enzyme Q252L/E170K); Priestia megaterium [Qian 2020]
- 5 mM-1 s-1 for D-glucose (pH 7.0, 30°C, mutant enzyme Q252L/E170K/K166R); Priestia megaterium [Qian 2020]
- 5.13 mM-1 s-1 for D-glucose (pH 8.0, 25°C); Bacillus sp. (in: Bacteria) [Ding 2017]
- 5.6 mM-1 s-1 for D-glucose (pH 7.0, 30°C, mutant enzyme Q252L/E170K/S100P); Priestia megaterium [Qian 2020]
- 5.6 mM-1 s-1 for D-glucose (pH 7.0, 30°C, mutant enzyme Q252L/E170K/S100P/K166R); Priestia megaterium [Qian 2020]
- 6.5 mM-1 s-1 for D-glucose (pH 7.0, 30°C, mutant enzyme Q252L/E170K/S100P/K166R/V72I); Priestia megaterium [Qian 2020]
- 6.9 mM-1 s-1 for D-glucose (pH 7.0, 30°C, mutant enzyme Q252L/E170K/S100P/K166R/V72I/K137R); Priestia megaterium [Qian 2020]
- 9.74 mM-1 s-1 for NAD+ (cosubstrate D-glucose, 65°C, pH not specified in the publication); Saccharolobus solfataricus [Haferkamp 2011b]

Specific activity:
- 0.18 µmol/min/mg (NAD-GDH, using 10g/l gluconate as excessive carbon source and 1.32 g/l (NH4)SO4); Gluconacetobacter diazotrophicus [Luna 2006]
- 0.18 µmol/min/mg (beta-D-glucose as substrate and L-arabinose as carbon source); Enterobacter asburiae [Sharma 2005]
- 0.22 µmol/min/mg (beta-D-glucose as substrate and D-cellobiose as carbon source); Enterobacter asburiae [Sharma 2005]
- 0.26 µmol/min/mg (beta-D-glucose as substrate and D-mannose as carbon source); Enterobacter asburiae [Sharma 2005]
- 0.27 µmol/min/mg; Sus scrofa [Thompson 1970]
- 0.28 µmol/min/mg (beta-D-glucose as substrate and D-maltose as carbon source); Enterobacter asburiae [Sharma 2005]
- 0.284 µmol/min/mg (NAD-GDH, using 10g/l gluconate as excessive carbon source and 0.132 g/l (NH4)SO4); Gluconacetobacter diazotrophicus [Luna 2006]
- 0.31 µmol/min/mg (beta-D-glucose as substrate and D-galactose as carbon source); Enterobacter asburiae [Sharma 2005]
- 0.31 µmol/min/mg (beta-D-glucose as the sole carbon source and D-cellobiose as substrate); Enterobacter asburiae [Sharma 2005]
- 0.34 µmol/min/mg (NAD-GDH, using 10 g/l glucose as limited carbon source and 1.32 g/l (NH4)SO4); Gluconacetobacter diazotrophicus [Luna 2006]
- 0.36 µmol/min/mg (beta-D-glucose as substrate and a mixture of beta-D-glucose, L-arabinose, D-xylose, D-galactose, D-maltose, D-mannose and D-cellobiose as carbon source (15 mmol/l each)); Enterobacter asburiae [Sharma 2005]
- 0.37 µmol/min/mg (beta-D-glucose as substrate and D-xylose as carbon source); Enterobacter asburiae [Sharma 2005]
- 0.38 µmol/min/mg (beta-D-glucose as the sole carbon source and a mixture of beta-D-glucose, L-arabinose, D-xylose, D-galactose, D-maltose, D-mannose and D-cellobiose as substrate (15 mmol/l each)); Enterobacter asburiae [Sharma 2005]
- 0.4 µmol/min/mg (NAD-GDH, using 10 g/l glucose as excessive carbon source and 0.132 g/l (NH4)SO4); Gluconacetobacter diazotrophicus [Luna 2006]
- 0.55 µmol/min/mg (beta-D-glucose as the sole carbon source and L-arabinose as substrate); Enterobacter asburiae [Sharma 2005]
- 0.6 µmol/min/mg (beta-D-glucose as the sole carbon source and D-mannose as substrate); Enterobacter asburiae [Sharma 2005]
- 0.62 µmol/min/mg (beta-D-glucose as the sole carbon source and D-maltose as substrate); Enterobacter asburiae [Sharma 2005]
- 0.67 µmol/min/mg (NAD-GDH, using 50 g/l glucose as excessive carbon source and 0.132 g/l (NH4)SO4); Gluconacetobacter diazotrophicus [Luna 2006]
- 0.72 µmol/min/mg (NAD-GDH, using 20 g/l glucose as excessive carbon source and 0.132 g/l (NH4)SO4); Gluconacetobacter diazotrophicus [Luna 2006]
- 0.78 µmol/min/mg (beta-D-glucose as the sole carbon source and D-xylose as substrate); Enterobacter asburiae [Sharma 2005]
- 0.83 µmol/min/mg (beta-D-glucose as the sole carbon source and beta-D-glucose as substrate); Enterobacter asburiae [Sharma 2005]
- 0.91 µmol/min/mg (beta-D-glucose as the sole carbon source and D-galactose as substrate); Enterobacter asburiae [Sharma 2005]
- 1.1 µmol/min/mg (NAD-GDH, using 30 g/l glucose as excessive carbon source and 0.132 g/l (NH4)SO4); Gluconacetobacter diazotrophicus [Luna 2006]
- 105 µmol/min/mg; Nostoc sp. [Juhasz 1986]
- 140 µmol/min/mg; Gluconobacter oxydans [Adachi 1980, Adachi 1982]
- 167 µmol/min/mg (substrate: D-glucose, pH 7.0, 30°C, mutant enzyme Q252L/E170K/K166R); Priestia megaterium [Qian 2020]
- 167 µmol/min/mg (substrate: D-glucose, pH 7.0, 30°C, mutant enzyme Q252L/E170K/S100P); Priestia megaterium [Qian 2020]
- 169 µmol/min/mg (substrate: D-glucose, pH 7.0, 30°C, mutant enzyme Q252L/E170K/S100P/K166R/K137R); Priestia megaterium [Qian 2020]
- 172 µmol/min/mg (substrate: D-glucose, pH 7.0, 30°C, mutant enzyme Q252L/E170K); Priestia megaterium [Qian 2020]
- 172 µmol/min/mg (substrate: D-glucose, pH 7.0, 30°C, mutant enzyme Q252L/E170K/S100P/K166R); Priestia megaterium [Qian 2020]
- 194 µmol/min/mg (pH 8.0, 25°C, D-glucose + NAD+); Bacillus sp. (in: Bacteria) [Ding 2017]
- 2.25 µmol/min/mg; Bos taurus [Campbell 1982]
- 2000 µmol/min/mg (above, purified recombinant catalytic alpha-subunit, 40°C); Burkholderia cepacia [Inose 2003]
- 202 µmol/min/mg; Thermoproteus tenax [Siebers 1997]
- 227 µmol/min/mg (substrate: D-glucose, pH 7.0, 30°C, mutant enzyme Q252L/E170K/S100P/K166R/V72I); Priestia megaterium [Qian 2020]
- 239 µmol/min/mg (substrate: D-glucose, pH 7.0, 30°C, mutant enzyme Q252L/E170K/S100P/K166R/V72I/K137R); Priestia megaterium [Qian 2020]
- 26 µmol/min/mg; Bacillus subtilis [Fujita 1977]
- 3.57 µmol/min/mg; Sus scrofa [Carper 1983]
- 3.6 µmol/min/mg; Oncorhynchus mykiss [Shatton 1971]
- 32 µmol/min/mg (purified recombinant enzyme); Sulfurisphaera tokodaii [Ohshima 2003]
- 320 µmol/min/mg; Thermoplasma acidophilum [Smith 1989]
- 33.6 µmol/min/mg; Bos taurus [Tranulis 1994]
- 368 µmol/min/mg; Bacillus subtilis [Ramaley 1983]
- 437 µmol/min/mg; Saccharolobus solfataricus [Giardina 1986]
- 550 µmol/min/mg; Priestia megaterium [Pauly 1975]
- 6.2 µmol/min/mg; Oncorhynchus mykiss [Tranulis 1994]

Function:
- malfunction (identification (single-nucleotide polymorphism) of hexose-6-phosphate dehydrogenase as a risk gene for multiple sclerosis); Homo sapiens [Alcina 2010]
- physiological function (plays a role in maintaining normal NADPH levels and redox environment inside the endoplasmic reticulum); Mus musculus [Rogoff 2010]
- physiological function (the enzyme is involved in glucose catabolism via the branched EntnerDoudoroff pathway); Saccharolobus solfataricus [Haferkamp 2011a]

Localisation:
- cytoplasm (nicotinamide adenine dinucleotide (NAD)-linked glucose dehydrogenase); Gluconacetobacter diazotrophicus [Luna 2006]
- cytosol; Gluconobacter oxydans [Adachi 1980]
- endoplasmic reticulum; Sus scrofa, Mus musculus [Carper 1988, Carper 1983, Thompson 1983, Rogoff 2010]
- endoplasmic reticulum (enzyme resides on the luminal side of liver microsomes); Bos taurus, Oncorhynchus mykiss [Tranulis 1994]
- endoplasmic reticulum lumen; Mus musculus, Homo sapiens, Rattus norvegicus, Oryctolagus cuniculus [Senesi 2010, Alcina 2010]
- forespore; Bacillus subtilis [Fujita 1977]
- membrane; Bos taurus, Haloferax mediterranei [Campbell 1982, Pire 2004]
- microsome; Rattus norvegicus [Gomez-Sanchez 2009]
- periplasm (pyrrolo-quinoline-quinone-linked glucose dehydrogenase); Gluconacetobacter diazotrophicus [Luna 2006]

Source tissue:
- adipose tissue; Rattus norvegicus [Senesi 2010]
- adipose-derived stem cell; Homo sapiens [Senesi 2010]
- kidney; Rattus norvegicus [Gomez-Sanchez 2009]
- liver; Bos taurus, Oncorhynchus mykiss, Sus scrofa, Rattus norvegicus [Tranulis 1994, Carper 1988, Carper 1983, Thompson 1983, Campbell 1982, Thompson 1970, Senesi 2010]
- neutrophil; Homo sapiens [Senesi 2010]
- ovary; Rattus norvegicus [Gomez-Sanchez 2009]
- spore; Bacillus subtilis [Strauss 1983, Fujita 1977]

Post-translational modification:
- glycoprotein (modified residues: 157, 282, 683); Homo sapiens [Senesi 2010]
- lipoprotein (the lipid component may be involved in the molecular structure and function of the enzyme); Bos taurus [Campbell 1982]

Variants:
- A11L (slight decrease in half-life at 25°C, decrease in specific activity); Bacillus subtilis subsp. subtilis [Vazquez-Figueroa 2007]
- A246V (slight decrease in half-life at 25°C, decrease in specific activity); Bacillus subtilis subsp. subtilis [Vazquez-Figueroa 2007]
- A258F (Km (D-glucose) increased at pH 6 compared to wild-type, decreased at pH 8 compared to wild-type. Mutant shows higher substrate specificity with D-xylose, D-mannose, D-galactose and D-glucosamine compared to wild-type. Mutant shows a markedly deteriorated thermostability); Priestia megaterium [Nishioka 2012]
- DELTAG261 (Km (D-glucose) highly increased at pH 6 and pH 8 compared to wild-type.Specific activity of mutant for D-glucose is severely decreased at both pH 6.0 and pH 8.0. Mutant shows a markedly deteriorated thermostability); Priestia megaterium [Nishioka 2012]
- DS255 (the mutant displays significantly enhanced thermal stability with considerable soluble expression and high specific activity. It is extremely stable at pH ranging from 4.5 to 10.5, as it retains nearly 100% activity after incubating at different buffers for 1 h. The mutant also exhibits high thermostability, having a half-life of 9900 min at 50°C, which is 1868fold as that of the wild type enzyme); Lysinibacillus sphaericus [Ding 2013]
- E170K (decrease in melting temperature by 7.1 degrees); Bacillus licheniformis [Vazquez-Figueroa 2007]
- E170K (increase in melting temperature by 18.5 degrees); Bacillus thuringiensis [Vazquez-Figueroa 2007]
- E170K (increase in melting temperature by 25.9 degrees); Bacillus subtilis subsp. subtilis [Vazquez-Figueroa 2007]
- E170K (mutant is unstable at an alkaline pH (26% residual activity at pH 10-10.5), dissociates into dimers at an alkaline pH); Priestia megaterium [Baik 2005]
- E170K/K252L (increase in melting temperature by 5.6 degrees); Bacillus licheniformis [Vazquez-Figueroa 2007]
- E170R (increase in half-life at 65°C); Bacillus subtilis subsp. subtilis [Vazquez-Figueroa 2007]
- E96A (mutant enzyme has higher stability at 60°C and 90% remaining activity compared to the wild type enzyme); Priestia megaterium [Makino 1989]
- E96A (mutation increases thermostability at pH 6.5); Priestia megaterium [Yamamot 1990]
- E96G (mutant enzyme has higher stability at 60°C and 47% remaining activity compared to the wild type enzyme); Priestia megaterium [Makino 1989]
- E96G (mutation increases thermostability at pH 6.5); Priestia megaterium [Yamamot 1990]
- E96K (mutation increases thermostability by about 15°C at pH 6.5); Priestia megaterium [Yamamot 1990]
- E96K/D108N/P194Q/E210K (mutant enzyme has higher stability at 60°C and 97% remaining activity compared to the wild type enzyme); Priestia megaterium [Makino 1989]
- E96K/V112A/E133K/Y217H (mutant enzyme has higher stability at 60°C and 85% remaining activity compared to the wild type enzyme); Priestia megaterium [Makino 1989]
- E96K/V183I (mutant enzyme has higher stability at 60°C and 72% remaining activity compared to the wild type enzyme); Priestia megaterium [Makino 1989]
- F155Y (increase in melting temperature by 1.9 degrees); Bacillus licheniformis [Vazquez-Figueroa 2007]
- F155Y (increase in melting temperature by 4.5 degrees); Bacillus thuringiensis [Vazquez-Figueroa 2007]
- F155Y (slight increase in half-life at 25°C, almost 100% increase in specific activity); Bacillus subtilis subsp. subtilis [Vazquez-Figueroa 2007]
- G114E (slight increase in half-life at 25°C, decrease in specific activity); Bacillus subtilis subsp. subtilis [Vazquez-Figueroa 2007]
- G259A (Km (D-glucose) increased at pH 6 and pH 8 compared to wild-type. Specific activity of the G259A mutant is slightly lower, but is still comparable with wild-type BmGlcDH-IV. Thermostability comparable to wild-type); Priestia megaterium [Nishioka 2012]
- G259V (Km (D-glucose) highly increased at pH 6 and pH 8 compared to wild-type. Specific activity of mutant for D-glucose is severely decreased at both pH 6.0 and pH 8.0. Thermostability comparable to wild-type); Priestia megaterium [Nishioka 2012]
- G261A (Km (D-glucose) highly increased at pH 6 and pH 8 compared to wild-type. Specific activity of mutant for D-glucose is severely decreased at both pH 6.0 and pH 8.0. Thermostability comparable to wild-type); Priestia megaterium [Nishioka 2012]
- G261V (Km (D-glucose) highly increased at pH 6 and pH 8 compared to wild-type. Specific activity of mutant for D-glucose is severely decreased at both pH 6.0 and pH 8.0. Thermostability comparable to wild-type); Priestia megaterium [Nishioka 2012]
- G28A (slight decrease in half-life at 25°C, decrease in specific activity); Bacillus subtilis subsp. subtilis [Vazquez-Figueroa 2007]
- I12V (slight decrease in half-life at 25°C, 4fold decrease in specific activity); Bacillus subtilis subsp. subtilis [Vazquez-Figueroa 2007]
- I186V (slight increase in half-life at 25°C, decrease in specific activity); Bacillus subtilis subsp. subtilis [Vazquez-Figueroa 2007]
- I192T (kcat/Km-values of the mutant enzyme for NAD+ and the biomimetic cofactors are lower than the kcat/Km-values of wild-type enzyme); Saccharolobus solfataricus [Nowak 2017]
- I192T/V306G (kcat/Km-values of the mutant enzyme for the biomimetic cofactors are higher than the kcat/Km-values of wild-type enzyme. The kcat/Km-value for NAD+ is about 3fold lower than the kcat/Km-value of the wild-type enzyme); Saccharolobus solfataricus [Nowak 2017]
- I192T/V306I (mutant enzyme shows 10fold higher activity with 1-phenethyl-1,4-dihydropyridine-3-carboxamide compared with the wild-type enzyme. Using this engineered variant in combination with an enoate reductase from Thermus scotoductus results in an enzyme-coupled regeneration process for biomimetic cofactor without ribonucleotide or ribonucleotide analogue and full conversion of 10 mM 2-methylbut-2-enal with 1-phenethyl-1,4-dihydropyridine-3-carboxamide as cofactor); Saccharolobus solfataricus [Nowak 2017]
- I75M (slight decrease in half-life at 25°C, decrease in specific activity); Bacillus subtilis subsp. subtilis [Vazquez-Figueroa 2007]
- I90V (half-life at 25°C similar to wild-type, decrease in specific activity); Bacillus subtilis subsp. subtilis [Vazquez-Figueroa 2007]
- K107E (slight decrease in half-life at 25°C, decrease in specific activity); Bacillus subtilis subsp. subtilis [Vazquez-Figueroa 2007]
- K204E (no catalytic activity); Bacillus subtilis subsp. subtilis [Vazquez-Figueroa 2007]
- K234D (no catalytic activity); Bacillus subtilis subsp. subtilis [Vazquez-Figueroa 2007]
- K252L (increase in melting temperature by 8.9 degrees); Bacillus licheniformis [Vazquez-Figueroa 2007]
- K252Q (decrease in melting temperature by 2.7 degrees); Bacillus licheniformis [Vazquez-Figueroa 2007]
- L252Q (decrease in melting temperature by 19.3 degrees); Bacillus thuringiensis [Vazquez-Figueroa 2007]
- M23I (slight increase in half-life at 25°C, decrease in specific activity); Bacillus subtilis subsp. subtilis [Vazquez-Figueroa 2007]
- M89L (slight decrease in half-life at 25°C, slight increase in specific activity); Bacillus subtilis subsp. subtilis [Vazquez-Figueroa 2007]
- N46A (slight increase in half-life at 25°C, decrease in specific activity); Bacillus subtilis subsp. subtilis [Vazquez-Figueroa 2007]
- P105S (slight increase in half-life at 25°C, decrease in specific activity); Bacillus subtilis subsp. subtilis [Vazquez-Figueroa 2007]
- P45A (slight increase in half-life at 25°C, 40% increase in specific activity); Bacillus subtilis subsp. subtilis [Vazquez-Figueroa 2007]
- P45A/F155Y/E170K/V227A/Q252L (strong increase in half-life at 65°C, about 50% increase in specific activity); Bacillus subtilis subsp. subtilis [Vazquez-Figueroa 2007]
- P45A/F155Y/E170R/V227A/W230F/Q252L (strong increase in half-life at 65°C, about 40% increase in specific activity); Bacillus subtilis subsp. subtilis [Vazquez-Figueroa 2007]
- P45A/F155Y/V227A (strong increase in half-life at 25°C, 50% increase in specific activity); Bacillus subtilis subsp. subtilis [Vazquez-Figueroa 2007]
- P45A/N46E/F155Y/E170K/V227A/W230F/Q252L (strong increase in half-life at 65°C, about 50% increase in specific activity); Bacillus subtilis subsp. subtilis [Vazquez-Figueroa 2007]
- P45A/N46E/F155Y/V227A (strong increase in half-life at 25°C, decrease in specific activity); Bacillus subtilis subsp. subtilis [Vazquez-Figueroa 2007]
- P45A/N46E/F155Y/V227A/W230F (increase in half-life at 65°C); Bacillus subtilis subsp. subtilis [Vazquez-Figueroa 2007]
- P45A/V227A (strong increase in half-life at 25°C, decrease in specific activity); Bacillus subtilis subsp. subtilis [Vazquez-Figueroa 2007]
- Q252L (increase in melting temperature by 17.3 degrees); Bacillus subtilis subsp. subtilis [Vazquez-Figueroa 2007]
- Q252L (mutant enzyme has higher stability at 60°C and 56% remaining activity compared to the wild type enzyme); Priestia megaterium [Makino 1989]
- Q252L (mutant is inactivated at pH values above 9, dissociates into dimers at an alkaline pH); Priestia megaterium [Baik 2005]
- Q252L (mutation increases thermostability at pH 6.5); Priestia megaterium [Yamamot 1990]
- Q252L (natural mutant strain IWG3, Leu252 increases enzyme stability, slightly increased activity compared to the wild-type enzyme); Priestia megaterium [Baik 2003]
- Q252L/A258G (mutant enzyme has higher stability at 60°C and 61% remaining activity compared to the wild type enzyme); Priestia megaterium [Makino 1989]
- Q252L/E170K (kinetic parameters of the mutant enzyme are determined); Priestia megaterium [Qian 2020]
- Q252L/E170K (mutant exhibits increased pH stability (95% residual activity at pH 8-10.5) in the absence of NaCl); Priestia megaterium [Baik 2005]
- Q252L/E170K (site-directed mutagenesis of the mutant strain IWG3, the mutant is insensitive against NaCl concentration and pH value, slightly increased activity compared to the wild-type enzyme); Priestia megaterium [Baik 2003]
- Q252L/E170K (strong increase in half-life at 65°C, about 50% increase in specific activity); Bacillus subtilis subsp. subtilis [Vazquez-Figueroa 2007]
- Q252L/E170K/K166R (kinetic parameters of the mutant enzyme are determined); Priestia megaterium [Qian 2020]
- Q252L/E170K/S100P (kinetic parameters of the mutant enzyme are determined); Priestia megaterium [Qian 2020]
- Q252L/E170K/S100P/K166R (kinetic parameters of the mutant enzyme are determined); Priestia megaterium [Qian 2020]
- Q252L/E170K/S100P/K166R/K137R (kinetic parameters of the mutant enzyme are determined); Priestia megaterium [Qian 2020]
- Q252L/E170K/S100P/K166R/V72I (kinetic parameters of the mutant enzyme are determined); Priestia megaterium [Qian 2020]
- Q252L/E170K/S100P/K166R/V72I/K137R (the mutant enzyme exhibits a 9.2fold increase in tolerance against 10% (v/v) 1-phenylethanol and is more stable than mutant enzyme Q252L/E170K (BmGDHM0) when exposed to hydrophobic and enzyme-inactivating compounds such as acetophenone, ethyl 2-oxo-4-phenylbutyrate, and ethyl (R)-2-hydroxy-4-phenylbutyrate); Priestia megaterium [Qian 2020]
- Q252L/E170R (strong increase in half-life at 65°C, about 50% increase in specific activity); Bacillus subtilis subsp. subtilis [Vazquez-Figueroa 2007]
- Q31G (no catalytic activity); Bacillus subtilis subsp. subtilis [Vazquez-Figueroa 2007]
- Q43E (half-life at 25°C similar to wild-type, slight increase in specific activity); Bacillus subtilis subsp. subtilis [Vazquez-Figueroa 2007]
- T41A (reduced activity); Saccharolobus solfataricus [Milburn 2006]
- T41V (reduced activity); Saccharolobus solfataricus [Milburn 2006]
- V140I (slight decrease in half-life at 25°C, decrease in specific activity); Bacillus subtilis subsp. subtilis [Vazquez-Figueroa 2007]
- V227A (slight increase in half-life at 25°C); Bacillus subtilis subsp. subtilis [Vazquez-Figueroa 2007]
- V306G (kcat/Km-values of the mutant enzyme for the biomimetic cofactors are slightly higher than the kcat/Km-values of wild-type enzyme. The kcat/Km-value for NAD+ is about 2fold lower than the kcat/Km-value of the wild-type enzyme); Saccharolobus solfataricus [Nowak 2017]
- V306I (kcat/Km-values of the mutant enzyme for NAD+ and the biomimetic cofactors are lower than the kcat/Km-values of wild-type enzyme); Saccharolobus solfataricus [Nowak 2017]
- W230F (no catalytic acitivity); Bacillus subtilis subsp. subtilis [Vazquez-Figueroa 2007]
- Y253C (mutant enzyme has higher stability at 60°C and 1% remaining activity compared to the wild type enzyme); Priestia megaterium [Makino 1989]
- Y253C (mutation increases thermostability at pH 6.5); Priestia megaterium [Yamamot 1990]

References:
[Adachi 1980] Adachi, O.; Matsushita, K.; Shinagawa, E.; Ameyama, M. Crystallization and characterization of NADP-dependent D-glucose dehydrogenase from Gluconobacter suboxydans (1980), Agric. Biol. Chem., 44, 301-308.
[Siebers 1997] Siebers, B.; Wendisch, V.F.; Hensel, R. Carbohydrate metabolism in thermoproteus tenax: in vivo utilization of the non-phosphorylative Entner-Doudoroff pathway and characterization of its first enzyme, glucose dehydrogenase (1997), Arch. Microbiol., 168, 120-127.
[Tranulis 1994] Tranulis, M.A.; Christophersen, B.; Borrebaek, B. Glucose dehydrogenase in beef (Bos taurus) and rainbow trout (Oncorhynchus mykiss) liver: a comparative study (1994), Comp. Biochem. Physiol. B, 109, 427-435.
[Yamamot 1990] Yamamot, K.; Nagao, T.; Makino, Y.; Urabe, I.; Okada, H. Characterization of mutant glucose dehydrogenase with increasing stability (1990), Ann. N. Y. Acad. Sci., 613, 362-365.
[Smith 1989] Smith, L.D.; Budgen, N.; Bungard, S.J.; Danson, M.J.; Hough, D.W. Purification and characterization of glucose dehydrogenase from the thermoacidophilic archaebacterium Thermoplasma acidophilum (1989), Biochem. J., 261, 973-977.
[Carper 1988] Carper, W.R.; Groutas, W.C.; Coffin, D.B. Affinity chromatography of glucose dehydrogenase (1988), Experientia, 44, 29-32.
[Giardina 1986] Giardina, P.; DeBasia, M.G.; DeRosa, M.; Gambacort, A.; Buonocore, V. Glucose dehydrogenase from the thermoacidophilic archaebacterium Sulfolobus solfataricus (1986), Biochem. J., 239, 517-522.
[Juhasz 1986] Juhasz, A.; Csizmadia, V.; Borbely, G.; Udvardy, J.; Farkas, G.L. The pyridine nucleotide-dependent D-glucose dehydrogenase of Nostoc sp. strain Mac, a cyanobacterium, is subject to thioredoxin modulation (1986), FEBS Lett., 194, 121-125.
[Strauss 1983] Strauss, N. Role of glucose dehydrogenase in germination of Bacillus subtilis spores (1983), FEMS Microbiol. Lett., 20, 379-384.
[Carper 1983] Carper, W.R.; Campbell, D.P.; Morrical, S.W.; Thompson, R.E. Characterization studies of glucose dehydrogenase (1983), Experientia, 39, 1295-1297.
[Ramaley 1983] Ramaley, R.F.; Vasantha, N. Glycerol protection and purification of Bacillus subtilis glucose dehydrogenase (1983), J. Biol. Chem., 258, 12558-12565.
[Thompson 1983] Thompson, R.E.; Morrical, S.W.; Campbell, D.P.; Carper, W.R. Guanidinium- and temperature-induced conformational changes in glucose dehydrogenase (1983), Biochim. Biophys. Acta, 745, 279-284.
[Adachi 1982] Adachi, O.; Ameyama, M. D-glucose dehydrogenase from Gluconobacter suboxydans (1982), Methods Enzymol., 89, 159-163.
[Campbell 1982] Campbell, D.P.; Carper, W.R.; Thompson, R.E. Bovine liver glucose dehydrogenase: isolation and characterization (1982), Arch. Biochem. Biophys., 215, 289-301.
[Fujita 1977] Fujita, Y.; Ramaley, R.; Freese, E. Location and properties of glucose dehydrogenase in sporulating cells and spores of Bacillus subtilis (1977), J. Bacteriol., 132, 282-293.
[Pauly 1975] Pauly, H.E.; Pfleiderer, G. D-Glucose dehydrogenase from Bacillus megaterium M1286: purification, properties and structure (1975), Hoppe-Seyler's Z. Physiol. Chem., 356, 1613-1623.
[Shatton 1971] Shatton, J.B.; Halver, J.E.; Weinhouse, S. Glucose (hexose 6-phosphate) dehydrogenase in liver of rainbow trout (1971), J. Biol. Chem., 246, 4878-4885.
[Thompson 1970] Thompson, R.E.; Carper, W.R. Glucose dehydrogenase from pig liver. I. Isolation and purification (1970), Biochim. Biophys. Acta, 198, 397-406.
[Baik 2003] Baik, S.H.; Ide, T.; Yoshida, H.; Kagami, O.; Harayama, S. Significantly enhanced stability of glucose dehydrogenase by directed evolution (2003), Appl. Microbiol. Biotechnol., 61, 329-335.
[Pire 2004] Pire, C.; Marhuenda-Egea, F.C.; Esclapez, J.; Alcaraz, L.; Ferrer, J.; Bonete, M.J. Stability and enzymatic studies of glucose dehydrogenase from the archaeon Haloferax mediterranei in reverse micelles (2004), Biocatal. Biotransform., 22, 17-23.
[Inose 2003] Inose, K.; Fujikawa, M.; Yamazaki, T.; Kojima, K.; Sode, K. Cloning and expression of the gene encoding catalytic subunit of thermostable glucose dehydrogenase from Burkholderia cepacia in Escherichia coli (2003), Biochim. Biophys. Acta, 1645, 133-138.
[Ohshima 2003] Ohshima, T.; Ito, Y.; Sakuraba, H.; Goda, S.; Kawarabayasi, Y. The Sulfolobus tokodaii gene ST1704 codes highly thermostable glucose dehydrogenase (2003), J. Mol. Catal. B, 23, 281-289.
[Sharma 2005] Sharma, V.; Kumar, V.; Archana, G.; Kumar, G.N. Substrate specificity of glucose dehydrogenase (GDH) of Enterobacter asburiae PSI3 and rock phosphate solubilization with GDH substrates as C sources (2005), Can. J. Microbiol., 51, 477-482.
[Luna 2006] Luna, M.F.; Bernardelli, C.E.; Galar, M.L.; Boiardi, J.L. Glucose metabolism in batch and continuous cultures of Gluconacetobacter diazotrophicus PAL 3 (2006), Curr. Microbiol., 52, 163-168.
[Milburn 2006] Milburn, C.C.; Lamble, H.J.; Theodossis, A.; Bull, S.D.; Hough, D.W.; Danson, M.J.; Taylor, G.L. The structural basis of substrate promiscuity in glucose dehydrogenase from the hyperthermophilic archaeon Sulfolobus solfataricus (2006), J. Biol. Chem., 281, 14796-14804.
[Baik 2005] Baik, S.H.; Michel, F.; Aghajari, N.; Haser, R.; Harayama, S. Cooperative effect of two surface amino acid mutations (Q252L and E170K) in glucose dehydrogenase from Bacillus megaterium IWG3 on stabilization of its oligomeric state (2005), Appl. Environ. Microbiol., 71, 3285-3293.
[Makino 1989] Makino, Y.; Negoro, S.; Urabe, I.; Okada, H. Stability-increasing mutants of glucose dehydrogenase from Bacillus megaterium IWG3 (1989), J. Biol. Chem., 264, 6381-6385.
[Vazquez-Figueroa 2007] Vazquez-Figueroa, E.; Chaparro-Riggers, J.; Bommarius, A.S. Development of a thermostable glucose dehydrogenase by a structure-guided consensus concept (2007), ChemBioChem, 8, 2295-2301.
[Senesi 2010] Senesi, S.; Csala, M.; Marcolongo, P.; Fulceri, R.; Mandl, J.; Banhegyi, G.; Benedetti, A. Hexose-6-phosphate dehydrogenase in the endoplasmic reticulum (2010), Biol. Chem., 391, 1-8.
[Alcina 2010] Alcina, A.; Ramagopalan, S.V.; Fernandez, O.; Catala-Rabasa, A.; Fedetz, M.; Ndagire, D.; Leyva, L.; Arnal, C.; Delgado, C.; Lucas, M.; Izquierdo, G.; Ebers, G.C.; Matesanz, F. Hexose-6-phosphate dehydrogenase: a new risk gene for multiple sclerosis (2010), Eur. J. Hum. Genet., 18, 618-620.
[Gomez-Sanchez 2009] Gomez-Sanchez, E.P.; Gomez-Sanchez, M.T.; de Rodriguez, A.F.; Romero, D.G.; Warden, M.P.; Plonczynski, M.W.; Gomez-Sanchez, C.E. Immunohistochemical demonstration of the mineralocorticoid receptor, 11beta-hydroxysteroid dehydrogenase-1 and -2, and hexose-6-phosphate dehydrogenase in rat ovary (2009), J. Histochem. Cytochem., 57, 633-641.
[Rogoff 2010] Rogoff, D.; Black, K.; McMillan, D.R.; White, P.C. Contribution of hexose-6-phosphate dehydrogenase to NADPH content and redox environment in the endoplasmic reticulum (2010), Redox Rep., 15, 64-70.
[Haferkamp 2011a] Haferkamp, P.; Kutschki, S.; Treichel, J.; Hemeda, H.; Sewczyk, K.; Hoffmann, D.; Zaparty, M.; Siebers, B. An additional glucose dehydrogenase from Sulfolobus solfataricus: fine-tuning of sugar degradation? (2011), Biochem. Soc. Trans., 39, 77-81.
[Nishioka 2012] Nishioka, T.; Yasutake, Y.; Nishiya, Y.; Tamura, T. Structure-guided mutagenesis for the improvement of substrate specificity of Bacillus megaterium glucose 1-dehydrogenase IV (2012), FEBS J., 279, 3264-3275.
[Haferkamp 2011b] Haferkamp, P. Biochemical studies of enzymes involved in glycolysis of the thermoacidophilic crenarchaeon Sulfolobus solfataricus (2011), PH. D. Thesis Universität Duisburg-Essen, 2011, 0000.
[Ding 2013] Ding, H.; Gao, F.; Liu, D.; Li, Z.; Xu, X.; Wu, M.; Zhao, Y. Significant improvement of thermal stability of glucose 1-dehydrogenase by introducing disulfide bonds at the tetramer interface (2013), Enzyme Microb. Technol., 53, 365-372.
[Nowak 2017] Nowak, C.; Pick, A.; Lommes, P.; Sieber, V. Enzymatic reduction of nicotinamide biomimetic cofactors using an engineered glucose dehydrogenase providing a regeneration system for artificial cofactors (2017), ACS Catal., 7, 5202-5208 .
[Qian 2020] Qian, W.; Ou, L.; Li, C.; Pan, J.; Xu, J.; Chen, Q.; Zheng, G. Evolution of glucose dehydrogenase for cofactor regeneration in bioredox processes with denaturing agents (2020), ChemBioChem, 21, 2680-2688 .
[Ding 2017] Ding, H.; Gao, F.; Yu, Y.; Chen, B. Biochemical and computational insights on a novel acid-resistant and thermal-stable glucose 1-dehydrogenase (2017), Int. J. Mol. Sci., 18, 1198 .